D-Glutamine and D-glutamate metabolism; rn01100 Metabolic pathways in Acinetobacter baumannii ATCC 19606 = CIP 70.34 = JCM 6841
Subsystem of Curated model of A. baumannii ATCC 19606 (BioModels MODEL2406250008), a genome-scale metabolic model of Acinetobacter baumannii ATCC 19606 = CIP 70.34 = JCM 6841. It holds 2 reactions and 4 genes.

1. D-Glutamine amidohydrolase, EC 3.5.1.2, 3.5.1.35, 3.5.1.38
   D-Glutamine + H2O -> D-Glutamate + Ammonia  (cytoplasm)
   Genes: PROKKA_00224 or PROKKA_03211

2. Glutamate racemase, EC 5.1.1.3
   D-Glutamate <-> L-Glutamate  (cytoplasm)
   Genes: PROKKA_01294 or PROKKA_00750

Genes: PROKKA_01294, PROKKA_00750, PROKKA_00224, PROKKA_03211